pectin degradation locus of Bacteroides ovatus (PUL0566)
========================================================

Experimentally studied polysaccharide utilization locus (dbCAN-PUL).
Substrate: pectin
Direction: degradation
Organism: Bacteroides ovatus
Genome: NZ_CP012938.1, 6315776-6332245
Loci: Bovatus_04876-Bovatus_04882
Evidence: microarray, qPCR
PMID: 22205877+29255254
CAZyme families: GH147,GH2,GH53
Paper: Recognition and degradation of plant cell wall polysaccharides by two human gut symbionts. 22205877, PLoS Biol. 2011 Dec;9(12):e1001221. doi: 10.1371/journal.pbio.1001221. Epub 2011 Dec 20.

Symbiotic bacteria inhabiting the human gut have evolved under intense pressure to utilize complex carbohydrates, primarily plant cell wall glycans in our diets. These polysaccharides are not digested by human enzymes, but are processed to absorbable short chain fatty acids by gut bacteria. The Bacteroidetes, one of two dominant bacterial phyla in the adult gut, possess broad glycan-degrading abilities. These species use a series of membrane protein complexes, termed Sus-like systems, for catabolism of many complex carbohydrates. However, the role of these systems in degrading the chemically diverse repertoire of plant cell wall glycans remains unknown. Here we show that two closely related human gut Bacteroides, B. thetaiotaomicron and B. ovatus, are capable of utilizing nearly all of the major plant and host glycans, including rhamnogalacturonan II, a highly complex polymer thought to be recalcitrant to microbial degradation. Transcriptional profiling and gene inactivation experiments revealed the identity and specificity of the polysaccharide utilization loci (PULs) that encode individual Sus-like systems that target various plant polysaccharides. Comparative genomic analysis indicated that B. ovatus possesses several unique PULs that enable degradation of hemicellulosic polysaccharides, a phenotype absent from B. thetaiotaomicron. In contrast, the B. thetaiotaomicron genome has been shaped by increased numbers of PULs involved in metabolism of host mucin O-glycans, a phenotype that is undetectable in B. ovatus. Binding studies of the purified sensor domains of PUL-associated hybrid two-component systems in conjunction with transcriptional analyses demonstrate that complex oligosaccharides provide the regulatory cues that induce PUL activation and that each PUL is highly specific for a defined cell wall polymer. These results provide a view of how these species have diverged into different carbohydrate niches by evolving genes that target unique suites of available polysaccharides, a theme that likely applies to disparate bacteria from the gut and other habitats.

Genes in order:

Bovatus_RS23890, 1-2442 (-): CAZyme, GH2
Bovatus_RS23895, 2514-3599 (-): CAZyme, GH53
Bovatus_RS23900, 3645-5399 (-): DUF5114 domain-containing protein
Bovatus_RS23905, 5423-7003 (-): transporter, TC 8.A.46.1.1
Bovatus_RS23910, 7022-9997 (-): transporter, TC 1.B.14.6.1
Bovatus_RS23915, 10221-12830 (-): CAZyme, GH147
Bovatus_RS23920, 12946-16470 (-): transcription factor, HTH_AraC,HTH_AraC,HTH_AraC,DBD-SUPERFAMILY + 0036286,DBD-SUPERFAMILY + 0035607,DBD-SUPERFAMILY + 0035607